Data on one enzyme class from the literature (BRENDA) (part 2 of 3)
Reaction: ATP + H2O + nitrate-[nitrate-binding protein][side 1] = ADP + phosphate + nitrate[side 2] + [nitrate-binding protein][side 1]

Yang, X.; Sun, F.; Xiong, A.; Wang, F.; Kong, M.; Wang, Q.; Wang, J.; Dai, W.; Xia, X.; Hou, X. BcNRT1, a plasma membrane-localized nitrate transporter from non-heading Chinese cabbage (2012), Mol. Biol. Rep., 39, 7997-8006.
Organisms: Brassica rapa subsp. chinensis
Localisation: plasma membrane
Source tissue: root (growing region of the root, root hair, and root stele, expression during lateral root formation and during the formation and emergence of the lateral root primordia); root hair; shoot (growing region)
Variants: nitrate uptake is restored in mutant chl1-5 plants by expression of the wild-type enzyme using the 35S::BcNRT1 construct
Cloning: gene BcNRT1, DNA and amino acid sequence determination and analysis, phylogenetic analysis, expression in Brassica campestris mesophyll protoplasts from pEarleyGate101 and pEarleyGate104 vectors or the cauliflower mosaic virus 35S promoter using the BcNRT1 promoter for analysis of subcellular localization by YFP fluorescence labeling, expression analysis by quantitative RT-PCR

Wang, Y.Y.; Tsay, Y.F. Arabidopsis nitrate transporter NRT1.9 is important in phloem nitrate transport (2011), Plant Cell, 23, 1945-1957.
Organisms: Arabidopsis thaliana
Substrates and products: NRT1.9 is a low-affinity nitrate transporter
KM: uptake kinetics of recombinant NRT1.9 in NRT1.9-injected oocytes, pH 5.5
Function: evolution (the enzyme is a member of the NRT1 family); malfunction (in nrt1.9 mutants, nitrate content in root phloem exudates is decreased, and downward nitrate transport is reduced. Under high nitrate conditions, the nrt1.9 mutant shows enhanced root-to-shoot nitrate transport and plant growth, phenotypes, overview); physiological function (NRT1.9 facilitates loading of nitrate into the root phloem and enhance downward nitrate transport in roots, expression of NRT1.9 in root companion cells)
Localisation: plasma membrane
Source tissue: companion cell (NRT1.9 is a transporter expressed in the companion cells of root phloem); quantitative RT-PCR NRT1.9 expression analysis; phloem; root (NRT1.9 is mainly expressed in roots, in phloem)
pH optimum: 5.5 (recombinant NRT1.9 in frog oocytes, transport assay at)
Cloning: transient expression of GFP-NRT1.9 fusion protein in Arabidopsis thaliana mesophyll protoplasts using the CMV 35S promoter

Bertoni, G. A nitrate transporter for both roots and shoots (2012), Plant Cell, 24, 1.
Organisms: Arabidopsis thaliana
Function: physiological function (NRT2.1 is a prominent high-affinity nitrate transporter that functions at low external nitrate concentrations and plays an additional role in lateral root initiation that is independent of this transport function. NRT2.4 is a high-affinity nitrate transporter important in both root uptake and phloem loading and that its spatial and temporal expression complements that of NRT2.1)
Expression: up-regulated (NRT2.4 expression is induced by nitrate)
Source tissue: in nitrate-containing media, NRT2.4 expression is detected at low levels in roots and undetectable in shoots, but is induced after 3 days of nitrogen starvation 12fold in roots and detectable in shoots. NRT2.1 expression is high in roots in the presence of external nitrate and, after a transient increase, is relatively unchanged after 3 days of nitrogen starvation; root (NRT2.4 expression in lateral root epidermal cells. NRT2.1 expression in the older part of the primary root regardless of nitrogen status); shoot (NRT2.4 expression in shoots is limited to the primary veins of leaves and inflorescences and is adjacent to the phloem parenchyma)
Cloning: heterologous expression of NRT2.4 in Xenopus laevis oocytes

Kiba, T.; Feria-Bourrellier, A.B.; Lafouge, F.; Lezhneva, L.; Boutet-Mercey, S.; Orsel, M.; Brehaut, V.; Miller, A.; Daniel-Vedele, F.; Sakakibara, H.; Krapp, A. The Arabidopsis nitrate transporter NRT2.4 plays a double role in roots and shoots of nitrogen-starved plants (2012), Plant Cell, 24, 245-258.
Organisms: Arabidopsis thaliana
Natural substrates and products: NRT2.4 is a nitrate transporter functioning in the high-affinity range
Function: evolution (NRT2.4 belongs to the NRT2 gene family); malfunction (in N-starved nrt2.4 mutants, nitrate uptake under low external supply and nitrate content in shoot phloem exudates is decreased. In the absence of NRT2.1 and NRT2.2, loss of function of NRT2.4 (triple mutants) has an impact on biomass production under low nitrate supply, phenotypes, overview); expression of NRT2.4 and NRT2.1 is differentially regulated in young seedlings in response to N availability; physiological function (the Arabidopsis thaliana high affinity range nitrate transporter NRT2.4 plays a double role in roots and shoots of nitrogen-starved plants)
Localisation: plasma membrane
Source tissue: epidermis; quantitative RT-PCR NRT2.4 expression analysis; root (lateral, in the epidermis of lateral roots and in or close to the shoot phloem, spatiotemporal expression pattern of NRT2.4 in roots, overview); seedling; shoot (very low NRT2.4 expression)

Yong, Z.; Kotur, Z.; Glass, A.D. Characterization of an intact two-component high-affinity nitrate transporter from Arabidopsis roots (2010), Plant J., 63, 739-748.
Organisms: Arabidopsis thaliana
Function: malfunction (mutants lacking AtNAR2.1 have virtually no high-affinity nitrate transport system capacity and exhibit extremely poor growth on low nitrate as the sole source of nitrogen. Near-normal growth and nitrate transport in the mutant are restored by transformation with myc-tagged AtNAR2.1 cDNA); AtNRT2.1 is a polypeptide of the Arabidopsis thaliana two-component inducible high-affinity nitrate transport system, IHATS, formed by AtNRT2.1 and AtNAR2.1, i.e AtNRT3.1.The monomeric form of AtNRT2.1 is the most abundant form, but the complex, rather than monomeric AtNRT2.1, is the form that is active in IHATS nitrate transport
Localisation: endoplasmic reticulum membrane (AtNAR2.1); Golgi membrane (AtNAR2.1); microsome (AtNAR2.1 and AtNRT2.1); plasma membrane (AtNAR2.1 and AtNRT2.1)
Source tissue: root (cortical and epidermal cells)
Variants: generation of several mutants devoid of NAR2.1, e.g. Atnar2.1-35S:NAR2.1-myc mutant, complementation by expression of wild-type NAR2.1, phenotypes, overview
Subunits: tetramer (2 * 48000, AtNRT2.1, SDS-PAGE, + 2 * 26000, myc-tagged AtNAR2.1, SDS-PAGE, the functional unit for high-affinity nitrate influx may be a tetramer consisting of two subunits each of AtNRT2.1 and AtNAR2.1)
Molecular weight: 26000 Da (2 * 48000, AtNRT2.1, SDS-PAGE, + 2 * 26000, myc-tagged AtNAR2.1, SDS-PAGE, the functional unit for high-affinity nitrate influx may be a tetramer consisting of two subunits each of AtNRT2.1 and AtNAR2.1); 48000 Da (2 * 48000, AtNRT2.1, SDS-PAGE, + 2 * 26000, myc-tagged AtNAR2.1, SDS-PAGE, the functional unit for high-affinity nitrate influx may be a tetramer consisting of two subunits each of AtNRT2.1 and AtNAR2.1)

Chen, C.Z.; Lv, X.F.; Li, J.Y.; Yi, H.Y.; Gong, J.M. Arabidopsis NRT1.5 is another essential component in regulation of nitrate reallocation and stress tolerance (2012), Plant Physiol., 159, 1582-1590.
Organisms: Arabidopsis thaliana
Function: evolution (NRT1.5 belongs to the NRT1 family of transporters); malfunction (functional disruption of NRT1.5 enhances tolerance to salt, drought and cadmium stresses, also nitrate as well as Na+ and Cd2+ levels are significantly increased in nrt1.5 roots. Genes including NHX1, SOS1, P5CS1, RD29A, AtPCS1 and NRT1.8, important in stress response pathways, are steadily upregulated in nrt1.5 mutant plants); metabolism (nitrate reallocation to roots might be a common response to stresses and is coordinately regulated by NRT1.8 and NRT1.5 genes, overview); physiological function (NRT1.5 functions to mediate nitrate reallocation to roots, stress-responsive gene expression and metabolism, and consequently salt, drought and Cd2+ tolerance. NRT1.5 is involved in nitrate allocation to roots and the consequent tolerance to several stresses, in a mechanism probably shared with NRT1.8. NRT1.5 works together with NRT1.8 to fine-tune nitrate long-distance transport from roots to shoots)
Expression: down-regulated (mRNA level of NRT1.5 is down-regulated by salt, drought as well as cadmium treatments)
Source tissue: shoot

Wang, Y.; Hsu, P.; Tsay, Y. Uptake, allocation and signaling of nitrate (2012), Trends Plant Sci., 17, 458-467.
Organisms: Arabidopsis thaliana, Aspergillus sp., Chlamydomonas sp.
Natural substrates and products: ATP + H2O + nitrate/out -> ADP + phosphate + nitrate/in [Arabidopsis thaliana, Chlamydomonas sp., Aspergillus sp.]
Activators (+): NAR2 (the two-transmembrane-domain protein is required for the nitrate transport activity of NRT2 transporters) [Arabidopsis thaliana, Chlamydomonas sp.]
Function: evolution (the enzyme belongs to the NRT1/PTR family. Of 16 members characterized, some transport nitrate and some transport dipeptides. With the exception of Arabidopsis thaliana CHL1 (AtNRT1.1) and Mycobacterium tuberculosis NRT1.3, which are dual-affinity nitrate transporters, most of the NRT1 nitrate transporters characterized are low-affinity nitrate transporters. Most nitrate and peptide transporters characterized in the NRT1/PTR family are proton-coupled transporters. all NRT2 transporters isolated from Aspergillus, Chlamydomonas, and higher plants transport nitrate. It is believed that the NRT2s are also proton-coupled transporters) [Arabidopsis thaliana, Chlamydomonas sp., Aspergillus sp.]; malfunction (nrt2.1 mutants show reduced susceptibility to the bacterial pathogen Pseudomonas syringae pv tomato DC3000. In NRT1.7 mutants more nitrate accumulates in older leaves, less 15NO3-dropped on the older leaves can be transported to younger leaves, and less nitrate is detected in the phloem sap of the older leaves. Nrt1.8 mutant shows a nitrate-dependent cadmium-sensitive phenotype and, compared with the wild type, an increased amount of cadmium is transported to the shoot. In the Arabidopsis nar2.1 mutant, the disappearance of NRT2.1 protein in the membrane fraction suggests that NAR2.1 is required for the plasma membrane targeting, and/or the protein stability, of NRT2.1. Nrt1.8 mutants show increased nitrate content in xylem sap and increased root-to-shoot nitrate translocation) [Arabidopsis thaliana]; metabolism (nitrate uptake is regulated at both the transcriptional and post-transcriptional level) [Arabidopsis thaliana]; a membrane protein, NAR2, is required for the nitrate transport activity of NRT2 transporters [Arabidopsis thaliana, Chlamydomonas sp.]; physiological function (the NRT2.1- NAR2.1 complex has dual effects on lateral root development. In addition to being a transporter involved in nitrate uptake, CHL1 also functions as a nitrate sensor, regulating a transcriptional response called the primary nitrate response with roles in regulating root architecture. NRT1.4, a low-affinity nitrate transporter, plays a role in regulating leaf nitrate homeostasis and leaf development, NRT1.4 expressed in the petiole could affect lamina nitrate content and lamina growth. NRT1 transporters NRT1.8 and NRT1.9 are involved in regulating root-to-shoot nitrate translocation, both NRT1.8 and NRT1.9 are negative regulators of root-to-shoot nitrate transport but through different mechanisms. The function of NRT1.8 in removing nitrate from xylem sap also allows Cd2+ to stay in the roots, and consequently enhances Cd2+ tolerance. CHL1, i.e. NRT1.1, is a dual-affinity nitrate transporter mediating both the high-affinity transport system and the low-affinity transport system. The switch between the two affinities is controlled by phosphorylation at the T101 residue between the second and third transmembrane domains, this phosphorylation is regulated by the calcineurin B-like-interacting protein kinase CIPK23. Dual-affinity transport activity is also exhibited by the potassium transporter KUP and the nitrate transporter MtNRT1.3. NRT1.8 functions in removing nitrate from the xylem sap back into the root cells) [Arabidopsis thaliana]
Expression: down-regulated (NRT2.1 transgenic Arabidopsis and Nicotiana reveal post-transcriptional repression of nitrate uptake in response to ammonium or dark treatments. In wild type, both the AtNRT2.1 mRNA level and the HATS are downregulated by prolonged dark. In the Arabidopsis 35S-NRT2.1 plant, the mRNA level remains unchanged in response to prolonged dark, but the HATS and NRT2.1 protein levels are reduced. cadmium treatment reduces the activity of NRT1.8 in the shoot) [Arabidopsis thaliana]; ex-pression of CHL1 (NRT1.1), NRT1.2, NRT2.1, NRT2.2, and/or NRT2.4 is regulated at the transcriptional level by nitrate, nitrite, ammonium, glutamine, N starvation, light, sucrose, diurnal rhythm, and/or pH [Arabidopsis thaliana]; up-regulated (transporters NRT1.6, NRT1.7, NRT2.1, and NRT2.4 are inducible by nitrate. In wild type, expression of NRT1.8 is upregulated by cadmium) [Arabidopsis thaliana]
Localisation: plasma membrane (NRT1.8) [Arabidopsis thaliana]
Source tissue: companion cell (NRT1.9 is expressed in the companion cells of the phloem) [Arabidopsis thaliana]; guard cell [Arabidopsis thaliana]; leaf (NRT1.4 and NRT1.7, the latter is expressed in the phloem of minor veins in older leaves) [Arabidopsis thaliana]; phloem (NRT1.9 is expressed in the companion cells of the phloem, NRT1.7 is expressed in the phloem of minor veins in older leaves) [Arabidopsis thaliana]; root (CHL1, i.e. NRT1.1, is expressed in root epidermis, cortex, and endodermis. NRT1.8, a low-affinity nitrate transporter located in the plasma membrane, is expressed dominantly in the xylem parenchyma cells of roots) [Arabidopsis thaliana]

Yan, H.; Huang, W.; Yan, C.; Gong, X.; Jiang, S.; Zhao, Y.; Wang, J.; Shi, Y. Structure and mechanism of a nitrate transporter (2013), Cell Rep., 3, 716-723.
Organisms: Escherichia coli
Natural substrates and products: ATP + H2O + nitrate/out -> ADP + phosphate + nitrate/in; ATP + H2O + nitrite/out -> ADP + phosphate + nitrite/in
Variants: F145A (the mutant displays binding to both nitrate and nitrite); F265A (the mutant retains very weak binding to nitrate but not to nitrite); F367A (the mutation abrogates binding to both nitrate and nitrite); F47A (the mutation abrogates binding to both nitrate and nitrite); N173A (the mutant retains some binding to substrate, albeit drastically reduced in comparison to the wild type); R303A (the mutation completely abrogates binding to nitrate or nitrite); R87A (the mutation completely abrogates binding to nitrate or nitrite); W50A (the mutation abrogates binding to both nitrate and nitrite); Y261A, (the mutation completely abrogates binding to nitrate or nitrite)
Crystal structure: hanging drop vapor diffusion method
Cloning: expressed in Escherichia coli

Xia, X.; Fan, X.; Wei, J.; Feng, H.; Qu, H.; Xie, D.; Miller, A.J.; Xu, G. Rice nitrate transporter OsNPF2.4 functions in low-affinity acquisition and long-distance transport (2015), J. Exp. Bot., 66, 317-331.
Organisms: Oryza sativa
Natural substrates and products: ATP + H2O + nitrate/out -> ADP + phosphate + nitrate/in
KM: 3.1 mM for nitrate/out (pH and temperature not specified in the publication)
Function: malfunction (enzyme nockout decreases rice growth and potassium concentration in xylem sap, root, culm, and sheath, but increases the shoot:root ratio of tissue potassium under higher nitrate); physiological function (the enzyme functions in acquisition and long-distance transport of nitrate and plays an important role in maintaining nitrate-mediated growth and development in rice. Low-affinity nitrate acquisition of roots is increased by enzyme overexpression)
Expression: down-regulated (in roots, enzyme expression can be decreased by 79% by potassium deficiency); up-regulated (in roots, enzyme expression can be increased by 33% by supply of high nitrate (2.5 mM))
Localisation: plasma membrane
Source tissue: epidermis; phloem companion cell; root; shoot; xylem parenchyma cell
Cloning: expressed in Xenopus laevis oocytes

Chen, Z.; Ma, J. Improving nitrogen use efficiency in rice through enhancing root nitrate uptake mediated by a nitrate transporter, NRT1.1B (2015), J. Genet. Genomics, 42, 463-465.
Organisms: Oryza sativa
Natural substrates and products: ATP + H2O + nitrate/out -> ADP + phosphate + nitrate/in
Source tissue: epidermis; hairy root; vascular tissue
Cloning: expressed in cultivar Oryza sativa japonica

Fan, X.; Feng, H.; Tan, Y.; Xu, Y.; Miao, Q.; Xu, G. A putative 6 trans-membrane nitrate transporter OsNRT1.1b plays a key role in rice under low nitrogen (2015), J. Integr. Plant Biol., 58, 590-599.
Organisms: Oryza sativa
Natural substrates and products: ATP + H2O + nitrate/out -> ADP + phosphate + nitrate/in
Function: physiological function (under low N condition, enzyme NRT1.1b accumulates more nitrogen in plants and improves rice growth)
Expression: down-regulated (enzyme expression is downregulated by nitrogen deficiency)
Source tissue: root; shoot
Cloning: expressed in Xenopus laevis oocytes

Liu, X.; Cui, H.; Li, A.; Zhang, M.; Teng, Y. The nitrate transporter NRT1.1 is involved in iron deficiency responses in Arabidopsis (2015), J. Plant Nutr. Soil Sci., 178, 601-608.
Organisms: Arabidopsis thaliana
Natural substrates and products: ATP + H2O + nitrate/out -> ADP + phosphate + nitrate/in
Function: malfunction (functional disruption of NRT1.1 enhances resistance to iron deficiency stress); physiological function (the enzyme is involved in iron deficiency responses)
Expression: down-regulated (enzyme expression is downregulated by iron deficiency)
Source tissue: root; shoot

Parker, J.L.; Newstead, S. Molecular basis of nitrate uptake by the plant nitrate transporter NRT1.1 (2014), Nature, 507, 68-72.
Organisms: Arabidopsis thaliana
Natural substrates and products: ATP + H2O + nitrate/out -> ADP + phosphate + nitrate/in
Variants: H356A (the mutation results in complete loss of nitrate binding ability); T101D (the variant shows increased nitrate uptake of approximately 2.8fold compared to the wild type enzyme)
Crystal structure: apo and nitrate-bound enzyme, hanging drop vapor diffusion method, using 22% (w/v) PEG 400, 0.05 M sodium citrate pH 4.5, 0.07 M sodium chloride and 1.5% (w/v) PEG 600
Cloning: expressed in Saccharomyces cerevisiae

Sun, J.; Bankston, J.R.; Payandeh, J.; Hinds, T.R.; Zagotta, W.N.; Zheng, N. Crystal structure of the plant dual-affinity nitrate transporter NRT1.1 (2014), Nature, 507, 73-77.
Organisms: Arabidopsis thaliana
Natural substrates and products: ATP + H2O + nitrate/out -> ADP + phosphate + nitrate/in
Localisation: membrane
Post-translational modification: phosphoprotein (the mode of action ofNRT1.1 is controlled by phosphorylation of a key residue Thr101)
Subunits: homodimer (x-ray crystallography)
Crystal structure: hanging drop vapor diffusion method, using 100 mM sodium acetate, pH 4.5, 30% PEG300 and 3% (w/v) 2-methyl-2,4-pentanediol
Cloning: expressed in High Five insect cells
Purification: Ni-NTA column chromatography and Superdex 200 gel filtration

Charrier, A.; Berard, J.B.; Bougaran, G.; Carrier, G.; Lukomska, E.; Schreiber, N.; Fournier, F.; Charrier, A.F.; Rouxel, C.; Garnier, M.; Cadoret, J.P.; Saint-Jean, B. High-affinity nitrate/nitrite transporter genes (Nrt2) in Tisochrysis lutea: identification and expression analyses reveal some interesting specificities of Haptophyta microalgae (2015), Physiol. Plant., 154, 572-590.
Organisms: Tisochrysis lutea
Natural substrates and products: ATP + H2O + nitrate/out -> ADP + phosphate + nitrate/in
Expression: down-regulated (gene expression of Nrt2.1 and Nrt2.3 is repressed by NH4+); up-regulated (gene expression of Nrt2.1 and Nrt2.3 is strongly induced by low NO3- concentration)

Lezhneva, L.; Kiba, T.; Feria-Bourrellier, A.B.; Lafouge, F.; Boutet-Mercey, S.; Zoufan, P.; Sakakibara, H.; Daniel-Vedele, F.; Krapp, A. The Arabidopsis nitrate transporter NRT2.5 plays a role in nitrate acquisition and remobilization in nitrogen-starved plants (2014), Plant J., 80, 230-241.
Organisms: Arabidopsis thaliana
Natural substrates and products: ATP + H2O + nitrate/out -> ADP + phosphate + nitrate/in
Function: malfunction (reduction of nitrate transporter NRT2.5 expression results in a decrease in high-affinity nitrate uptake without impacting low-affinity uptake); physiological function (nitrate transporter NRT2.5 plays a role in nitrate acquisition and remobilization in nitrogen-starved plants by ensuring the efficient uptake of nitrate collectively with enzyme forms NRT2.1, NRT2.2 and NRT2.4 and by taking part in nitrate loading into the phloem during nitrate remobilization)
Expression: up-regulated (enzyme expression is induced under nitrogen starvation)
Localisation: plasma membrane
Source tissue: epidermis; hairy root; leaf (mature leaves); root; root cortex; shoot

Taochy, C.; Gaillard, I.; Ipotesi, E.; Oomen, R.; Leonhardt, N.; Zimmermann, S.; Peltier, J.B.; Szponarski, W.; Simonneau, T.; Sentenac, H.; Gibrat, R.; Boyer, J.C. The Arabidopsis root stele transporter NPF2.3 contributes to nitrate translocation to shoots under salt stress (2015), Plant J., 83, 466-479.
Organisms: Arabidopsis thaliana
Natural substrates and products: ATP + H2O + nitrate/out -> ADP + phosphate + nitrate/in
Function: malfunction (a loss-of-function mutation in NPF2.3 results in decreased root-to-shoot nitrate translocation and reduced shoot nitrate content in plants grown under salt stress); physiological function (the enzyme contributes to nitrate translocation to shoots under salt stress)
Expression: in response to salt stress (24 h treatment with 100 mM Na+), the expression of the root stele NO-3 transporter gene NPF2.3 is maintained
Localisation: plasma membrane
Source tissue: root; root pericycle; shoot
Subunits: x * 50000, SDS-PAGE
Molecular weight: 50000 Da (x * 50000, SDS-PAGE)
Cloning: expressed in Lactococcus lactis

Bagchi, R.; Salehin, M.; Adeyemo, O.S.; Salazar, C.; Shulaev, V.; Sherrier, D.J.; Dickstein, R. Functional assessment of the Medicago truncatula NIP/LATD protein demonstrates that it is a high-affinity nitrate transporter (2012), Plant Physiol., 160, 906-916.
Organisms: Medicago truncatula
Natural substrates and products: ATP + H2O + nitrate/out -> ADP + phosphate + nitrate/in
Substrates and products: the enzyme does not transport histidine
KM: 0.16 mM for nitrate/out (pH and temperature not specified in the publication)
Cloning: expressed in Xenopus laevis oocytes

Pellizzaro, A.; Clochard, T.; Cukier, C.; Bourdin, C.; Juchaux, M.; Montrichard, F.; Thany, S.; Raymond, V.; Planchet, E.; Limami, A.M.; Morere-Le Paven, M.C. The nitrate transporter MtNPF6.8 (MtNRT1.3) transports abscisic acid and mediates nitrate regulation of primary root growth in Medicago truncatula (2014), Plant Physiol., 166, 2152-2165.
Organisms: Medicago truncatula
Natural substrates and products: ATP + H2O + nitrate/out -> ADP + phosphate + nitrate/in
Substrates and products: ATP + H2O + abscisic acid/out -> ADP + phosphate + abscisic acid/in
Function: physiological function (enzyme NPF6.8 s a major contributor to the inducible component of the low-affinity transport system and plays a role of in the primary nitrate response)
Expression: NPF6.8 expression is insensitive to auxin; up-regulated (NPF6.8 expression is stimulated by abscisic acid)
Source tissue: root (expressed in the pericycle region of primary roots and lateral roots, and in lateral root primordia and tips); seedling
Cloning: expressed in Xenopus spp. oocytes

Taulemesse, F.; Le Gouis, J.; Gouache, D.; Gibon, Y.; Allard, V. Post-flowering nitrate uptake in wheat is controlled by N status at flowering, with a putative major role of root nitrate transporter NRT2.1 (2015), PLoS ONE, 10, e0120291.
Organisms: Triticum aestivum
Natural substrates and products: ATP + H2O + nitrate/out -> ADP + phosphate + nitrate/in
Function: physiological function (the enzyme plays a major role in post-flowering nitrate uptake)
Expression: up-regulated (enzyme expression is strongly influenced by plant nitrogen status at flowering during the first 300-400 degree-days after flowering)
Source tissue: root

Giffin, M.M.; Raab, R.W.; Morganstern, M.; Sohaskey, C.D. Mutational analysis of the respiratory nitrate transporter NarK2 of Mycobacterium tuberculosis (2012), PLoS ONE, 7, e45459.
Organisms: Mycobacterium tuberculosis, Mycobacterium tuberculosis H37Rv
Natural substrates and products: ATP + H2O + nitrate/out -> ADP + phosphate + nitrate/in [Mycobacterium tuberculosis, Mycobacterium tuberculosis H37Rv]
Substrates and products: NarK2 does not function as a nitrate/nitrite antiporter [Mycobacterium tuberculosis, Mycobacterium tuberculosis H37Rv]
Inhibitors (-): oxygen [Mycobacterium tuberculosis]
Variants: A145G (the mutant shows wild type activity) [Mycobacterium tuberculosis]; A92G (the mutant shows wild type activity) [Mycobacterium tuberculosis]; C309S (the mutant shows wild type activity) [Mycobacterium tuberculosis]; C378S (the mutant shows wild type activity) [Mycobacterium tuberculosis]; D267G (the mutant shows reduced activity compared to the wild type enzyme) [Mycobacterium tuberculosis]; F114S (the mutant shows reduced activity compared to the wild type enzyme) [Mycobacterium tuberculosis]; F19S (the mutant shows reduced activity compared to the wild type enzyme) [Mycobacterium tuberculosis]; G131S (inactive) [Mycobacterium tuberculosis]; G140S (the mutant shows reduced activity compared to the wild type enzyme) [Mycobacterium tuberculosis]; G315S (the mutant shows reduced activity compared to the wild type enzyme) [Mycobacterium tuberculosis]; G69S (the mutant shows reduced activity compared to the wild type enzyme) [Mycobacterium tuberculosis]; G70P (the mutant shows wild type activity) [Mycobacterium tuberculosis]; G89S (the mutant shows wild type activity) [Mycobacterium tuberculosis]; I118L (the mutant shows wild type activity) [Mycobacterium tuberculosis]; L8V (the mutant shows wild type activity) [Mycobacterium tuberculosis]; P50S (the mutant shows reduced activity compared to the wild type enzyme) [Mycobacterium tuberculosis]; P84T (the mutant shows reduced activity compared to the wild type enzyme) [Mycobacterium tuberculosis]; R129S (the mutant shows wild type activity) [Mycobacterium tuberculosis]; R259G (inactive) [Mycobacterium tuberculosis]; R58S (inactive) [Mycobacterium tuberculosis]; T78S (the mutant shows wild type activity) [Mycobacterium tuberculosis]; Y215S (inactive) [Mycobacterium tuberculosis]; Y97S (the mutant shows wild type activity) [Mycobacterium tuberculosis]
Cloning: expressed in Escherichia coli [Mycobacterium tuberculosis]

Li, G.; Tillard, P.; Gojon, A.; Maurel, C. Dual regulation of root hydraulic conductivity and plasma membrane aquaporins by plant nitrate accumulation and high-affinity nitrate transporter NRT2.1 (2016), Plant Cell Physiol., 57, 733-742 .
Organisms: Arabidopsis thaliana
Natural substrates and products: ATP + H2O + nitrate-[nitrate-binding protein][side 1] -> ADP + phosphate + nitrate[side 2] + [nitrate-binding protein][side 1]
Localisation: plasma membrane
Source tissue: root

Zheng, Y.; Drechsler, N.; Rausch, C.; Kunze, R. The Arabidopsis nitrate transporter NPF7.3/NRT1.5 is involved in lateral root development under potassium deprivation (2016), Plant Signal. Behav., 11, e1176819 .
Organisms: Arabidopsis thaliana
Natural substrates and products: ATP + H2O + nitrate-[nitrate-binding protein][side 1] -> ADP + phosphate + nitrate[side 2] + [nitrate-binding protein][side 1]
Function: physiological function (the nitrate transporter NPF7.3/NRT1.5 is involved in lateral root development under potassium deprivation. The enzyme drives root-to-shoot transport of NO3- and is also involved in root-to-shoot translocation of potassium under low NO3- nutrition)
Source tissue: root

Zang, L.; Tarkowski, L.P.; Morere-Le Paven, M.C.; Zivy, M.; Balliau, T.; Clochard, T.; Bahut, M.; Balzergue, S.; Pelletier, S.; Landes, C.; Limami, A.M.; Montrichard, F. The nitrate transporter MtNPF6.8 is a master sensor of nitrate signal in the primary root tip of Medicago truncatula (2022), Front. Plant Sci., 13, 832246.
Organisms: Medicago truncatula
Function: physiological function (the sensitivity of the primary root tip to nitrate is strongly linked to the integrity of MtNPF6.8 which acts as a master mediator of the nitrate signal involved in the control of the root system architecture. The Npf6.8-3 mutant behaves as the wild-type grown without nitrate. 13 transcripts and no protein are differently accumulated in the primary root tip of the Npf6.8-3 mutant line in response to nitrate)
Source tissue: root tip

Wei, J.; Zheng, Y.; Feng, H.; Qu, H.; Fan, X.; Yamaji, N.; Ma, J.F.; Xu, G. OsNRT2.4 encodes a dual-affinity nitrate transporter and functions in nitrate-regulated root growth and nitrate distribution in rice (2018), J. Exp. Bot., 69, 1095-1107.
Organisms: Oryza sativa Japonica Group
Substrates and products: ATP + H2O + nitrate-[nitrate-binding protein][side 1] -> ADP + phosphate + nitrate[side 2] + [nitrate-binding protein][side 1]
KM: for nitrate-[nitrate-binding protein][side 1] (in Xenopus oocytes, NRT2.4 alone without partner protein NAR2 coexpression shows biphasic kinetics at a wide concentration range, with high- and low-affinity KM values of 0.15 and 4 mM, respectively. pH not specified in the publication, temperature not specified in the publication)
Function: physiological function (In Xenopus oocytes, NRT2.4 alone without partner protein NAR2 coexpression facilitates nitrate uptake showing biphasic kinetics at a wide concentration range, with high- and low-affinity KM values of 0.15 and 4 mM, respectively. NRT2.4 does not have nitrate efflux or indole-3-acetic acid influx activity. Knockout of NRT2.4 decreases lateral root number and length, and the total N uptake per plant at both 0.25 and 2.5 mM NO3? levels. Knockout of NRT2.4 in the shoots decreases the growth and NO3--N distribution. Knockout of NRT2.4 does not affect rice growth and N uptake under conditions without N or with only NH4+ supply)
Source tissue: root (NRT2.4 is expressed mainly in the base of lateral root primordia); shoot (NRT2.4 is expressed mainly in vascular tissues)

Enzyme: EC 7.3.2.4: ABC-type nitrate transporter.
Yang 2012, Protein: H8Y6S4 (ssp. chinensis Makino, cultivar Suzhouqing, gene BcNRT1)
Yang 2012, Names used: BcNRT1; nitrate transporter
Wang 2011, Names used: nitrate transporter; NRT1.9
Bertoni 2012, Names used: nitrate transporter; NRT2.1; NRT2.4
Kiba 2012, Names used: nitrate transporter; NRT2.4
Yong 2010, Names used: AtNRT2.1; nitrate transporter
Chen 2012, Names used: NRT1.5; xylem nitrate loading transporter
Wang 2012, Names used: CHL1 [Arabidopsis thaliana]; NRT1.1 [Arabidopsis thaliana]; NRT1.2 [Arabidopsis thaliana]; NRT1.3 [Arabidopsis thaliana]; NRT1.4 [Arabidopsis thaliana]; NRT1.6 [Arabidopsis thaliana]; NRT1.7 [Arabidopsis thaliana]; NRT1.8 [Arabidopsis thaliana]; NRT1.9 [Arabidopsis thaliana]; NRT2 [Arabidopsis thaliana, Chlamydomonas sp., Aspergillus sp.]; NRT2.1 [Arabidopsis thaliana]; NRT2.2 [Arabidopsis thaliana]; NRT2.4 [Arabidopsis thaliana]; NRT2.7 [Arabidopsis thaliana]
Yan 2013, Protein: narU (P37758)
Yan 2013, Names used: NarU; nitrate/nitrite transporter
Xia 2015, Names used: nitrate transporter; NPF2.4
Chen 2015, Protein: cultivar Oryza sativa indica
Chen 2015, Names used: NIA1; Nia2; nitrate transporter; NRT1.1b
Fan 2015, Names used: NO3- transporter; NRT1.1b
Liu 2015, Protein: ecotype Columbia
Liu 2015, Names used: nitrate transporter; NRT1.1
Parker 2014, Protein: NPF6.3 (Q05085)
Parker 2014, Names used: nitrate transporter; NPF6.3; NRT1.1
Sun 2014, Protein: NPF6.3 (Q05085)
Sun 2014, Names used: CHL1; nitrate transporter; NPF6.3; NRT1.1
Charrier 2015, Names used: nitrate/nitrite transporter; NRT2
Lezhneva 2014, Names used: nitrate transporter 2.5; NRT2.5
Taochy 2015, Protein: ecotype Col-0
Taochy 2015, Names used: NPF2.3
Bagchi 2012, Names used: NIP/LATD; NO3- transporter; NRT1
Pellizzaro 2014, Names used: nitrate transporter; nitrate transporter 1/peptide transporter family 6.8; NPF6.8; NRT1.3
Taulemesse 2015, Protein: cultivar Recital
Taulemesse 2015, Names used: NO3- transporter; NRT2.1
Giffin 2012, Protein: narK2 (P9WJY7) [Mycobacterium tuberculosis, Mycobacterium tuberculosis H37Rv]
Giffin 2012, Names used: NarK2 [Mycobacterium tuberculosis]; type I H+/nitrate symporter [Mycobacterium tuberculosis]
Li 2016, Protein: ecotype Col-0
Li 2016, Names used: high-affinity NO3- transporter; nitrate transporter; NRT2.1
Zheng 2016, Protein: ecotype Col-0
Zheng 2016, Names used: nitrate transporter; NPF7.3; NRT1.5
Zang 2022, Names used: NPF6.8
Wei 2018, Protein: NRT2.4 (A2ZU80)
Wei 2018, Names used: NRT2.4